Organism: Homo sapiens
Modification: phosphorylation

Substrates and sites (the sources may list a subunit or partner of the modifying enzyme):
1. CCNY: Thr67 [PhosphoSite]; Ser71 [PhosphoSite, SIGNOR; PMID 24794231]; Ser73 [PhosphoSite, SIGNOR; PMID 24794231]; Ser83 [PhosphoSite]; Ser288 [PhosphoSite]; Ser295 [PhosphoSite]
2. LRP6: Ser1490 [PhosphoSite, SIGNOR, Sparser, dbPTM; PMID 20059949, 30930164, 24794231, 16341017, 17698587, 19801552]
3. PPP1R2: Ser87 [PhosphoSite]
4. TAGLN2: Ser83 [PhosphoSite, SIGNOR; PMID 21577206]; Ser163 [PhosphoSite, SIGNOR; PMID 21577206]

Enzyme: CDK14
Protein name: Cyclin-dependent kinase 14